BLOC1S6
Organism: Homo sapiens

Complexes listed under this subunit:
- PI4K2A-PLDN complex: PI4K2A, BLOC1S6 [CORUM; PMID 23676666]
- Pallidin-Mu complex: BLOC1S5, BLOC1S6 [Compleat; PMID 12019270]
- pallidin-Cappuccino-BLOS1 complex: BLOC1S1, BLOC1S4, BLOC1S6 [CORUM; PMID 22203680]